Organism: Desulfatibacillum aliphaticivorans

Sub-pathway: CoA from (R)-pantothenate
Step 1 of 5: Type III pantothenate kinase, gene coaX (Dalk_4269), UniProt B8FMB1, EC 2.7.1.33
  (R)-pantothenate + ATP = (R)-4'-phosphopantothenate + ADP + H(+) [RHEA:16373]
  Cofactors: NH4(+), K(+)
  Location: Cytoplasm
  Function: Catalyzes the phosphorylation of pantothenate (Pan), the first step in CoA biosynthesis.
  Evidence for the pathway: by sequence model
Step 4 of 5: Phosphopantetheine adenylyltransferase, gene coaD (Dalk_0924), UniProt B8FI62, EC 2.7.7.3
  (R)-4'-phosphopantetheine + ATP + H(+) = 3'-dephospho-CoA + diphosphate [RHEA:19801]
  Cofactors: Mg(2+)
  Location: Cytoplasm
  Evidence for the pathway: by sequence model

Pathway: coenzyme A biosynthesis (cofactor biosynthesis) in Desulfatibacillum aliphaticivorans.
